Transforming growth factor beta-1 proprotein (gene TGFB1, UniProt P01137, HMDBP14566)

Organism: Homo sapiens
Specific function: Transforming growth factor beta-1 proprotein: Precursor of the Latency-associated peptide (LAP) and Transforming growth factor beta-1 (TGF-beta-1) chains, which constitute the regulatory and active subunit of TGF-beta-1, respectively.Required to maintain the Transforming growth factor beta-1 (TGF-beta-1) chain in a latent state during storage in extracellular matrix (PubMed:28117447). Associates non-covalently with TGF-beta-1 and regulates its activation via interaction with 'milieu molecules', such as LTBP1, LRRC32/GARP and LRRC33/NRROS, that control activation of TGF-beta-1 (PubMed:2022183, PubMed:8617200, PubMed:8939931, PubMed:19750484, PubMed:22278742, PubMed:19651619). Interaction with LRRC33/NRROS regulates activation of TGF-beta-1 in macrophages and microglia (Probable). Interaction with LRRC32/GARP controls activation of TGF-beta-1 on the surface of activated regulatory T-cells (Tregs) (PubMed:19750484, PubMed:22278742, PubMed:19651619). Interaction with integrins (ITGAV:ITGB6 or ITGAV:ITGB8) results in distortion of the Latency-associated peptide chain and subsequent release of the active TGF-beta-1 (PubMed:22278742, PubMed:28117447).Multifunctional protein that regulates the growth and differentiation of various cell types and is involved in various processes, such as normal development, immune function, microglia function and responses to neurodegeneration (By similarity). Activation into mature form follows different steps: following cleavage of the proprotein in the Golgi apparatus, Latency-associated peptide (LAP) and Transforming growth factor beta-1 (TGF-beta-1) chains remain non-covalently linked rendering TGF-beta-1 inactive during storage in extracellular matrix (PubMed:29109152). At the same time, LAP chain interacts with 'milieu molecules', such as LTBP1, LRRC32/GARP and LRRC33/NRROS that control activation of TGF-beta-1 and maintain it in a latent state during storage in extracellular milieus (PubMed:2022183, PubMed:8617200, PubMed:8939931, PubMed:19750484, PubMed:22278742, PubMed:19651619). TGF-beta-1 is released from LAP by integrins (ITGAV:ITGB6 or ITGAV:ITGB8): integrin-binding to LAP stabilizes an alternative conformation of the LAP bowtie tail and results in distortion of the LAP chain and subsequent release of the active TGF-beta-1 (PubMed:22278742, PubMed:28117447). Once activated following release of LAP, TGF-beta-1 acts by binding to TGF-beta receptors (TGFBR1 and TGFBR2), which transduce signal (PubMed:20207738). While expressed by many cells types, TGF-beta-1 only has a very localized range of action within cell environment thanks to fine regulation of its activation by Latency-associated peptide chain (LAP) and 'milieu molecules' (By similarity). Plays an important role in bone remodeling: acts as a potent stimulator of osteoblastic bone formation, causing chemotaxis, proliferation and differentiation in committed osteoblasts (By similarity). Can promote either T-helper 17 cells (Th17) or regulatory T-cells (Treg) lineage differentiation in a concentration-dependent manner (By similarity). At high concentrations, leads to FOXP3-mediated suppression of RORC and down-regulation of IL-17 expression, favoring Treg cell development (By similarity). At low concentrations in concert with IL-6 and IL-21, leads to expression of the IL-17 and IL-23 receptors, favoring differentiation to Th17 cells (By similarity). Stimulates sustained production of collagen through the activation of CREB3L1 by regulated intramembrane proteolysis (RIP) (PubMed:25310401). Mediates SMAD2/3 activation by inducing its phosphorylation and subsequent translocation to the nucleus (PubMed:25893292, PubMed:29483653, PubMed:30696809). Can induce epithelial-to-mesenchymal transition (EMT) and cell migration in various cell types (PubMed:25893292, PubMed:30696809).
Domains: TGF_beta (PF00019), TGFb_propeptide (PF00688)

Pathways
AGE-RAGE signaling pathway in diabetic complications (map04933); Amoebiasis (map05146); Cell cycle (map04110); Cellular senescence (map04218); Chagas disease (map05142); Chronic myeloid leukemia (map05220); Colorectal cancer (map05210); Cytokine-cytokine receptor interaction (map04060); Diabetic cardiomyopathy (map05415); Dilated cardiomyopathy (map05414); FoxO signaling pathway (map04068); Gastric cancer (map05226); Hepatitis B (map05161); Hepatocellular carcinoma (map05225); Hippo signaling pathway (map04390); Human T-cell leukemia virus 1 infection (map05166); Hypertrophic cardiomyopathy (map05410); Inflammatory bowel disease (map05321); Intestinal immune network for IgA production (map04672); Leishmaniasis (map05140); Malaria (map05144); MAPK signaling pathway (map04010); Non-alcoholic fatty liver disease (map04932); Osteoclast differentiation (map04380); Pancreatic cancer (map05212); Proteoglycans in cancer (map05205); Relaxin signaling pathway (map04926); Renal cell carcinoma (map05211); Rheumatoid arthritis (map05323); TGF-beta signaling pathway (map04350); Th17 cell differentiation (map04659); Toxoplasmosis (map05145); Tuberculosis (map05152)

Associated metabolites
TGF-beta

Gene Ontology
Biological process: regulation of cell proliferation; positive regulation of cell proliferation; positive regulation of protein secretion; response to wounding; response to cholesterol; phosphate-containing compound metabolic process; epidermal growth factor receptor signaling pathway; inflammatory response; positive regulation of protein kinase B signaling cascade; negative regulation of cell proliferation; neural tube development; positive regulation of gene expression; response to estradiol stimulus; ATP biosynthetic process; platelet degranulation; heart development; negative regulation of transcription, DNA-dependent; positive regulation of transcription, DNA-dependent; negative regulation of cell growth; cellular response to transforming growth factor beta stimulus; positive regulation of protein dephosphorylation; leukocyte migration; hyaluronan catabolic process; regulation of binding; positive regulation of cell division; response to progesterone stimulus; cell cycle arrest; positive regulation of ERK1 and ERK2 cascade; positive regulation of peptidyl-threonine phosphorylation; positive regulation of transcription from RNA polymerase II promoter; negative regulation of transforming growth factor beta receptor signaling pathway; regulation of cell migration; protein phosphorylation; cytokine-mediated signaling pathway; transforming growth factor beta receptor signaling pathway; positive regulation of cell migration; negative regulation of fat cell differentiation; positive regulation of collagen biosynthetic process; positive regulation of protein phosphorylation; protein kinase B signaling cascade; cell migration; positive regulation of superoxide anion generation; positive regulation vascular endothelial growth factor production; negative regulation of cell cycle; positive regulation of protein import into nucleus; MAPK cascade; neural tube closure; positive regulation of bone mineralization; epithelial to mesenchymal transition; negative regulation of protein phosphorylation; positive regulation of peptidyl-tyrosine phosphorylation; ventricular cardiac muscle tissue morphogenesis; negative regulation of gene expression; positive regulation of peptidyl-serine phosphorylation; lipopolysaccharide-mediated signaling pathway; negative regulation of myoblast differentiation; cellular response to organic cyclic compound; positive regulation of cellular protein metabolic process; vasculogenesis; positive regulation of vascular permeability; positive regulation of MAP kinase activity; chondrocyte differentiation; positive regulation of blood vessel endothelial cell migration; positive regulation of chemotaxis; negative regulation of epithelial cell proliferation; negative regulation of mitotic cell cycle; hematopoietic progenitor cell differentiation; protein export from nucleus; macrophage derived foam cell differentiation; positive regulation of protein complex assembly; positive regulation of canonical Wnt receptor signaling pathway; BMP signaling pathway; positive regulation of phosphatidylinositol 3-kinase activity; positive regulation of pri-miRNA transcription by RNA polymerase II; cell-cell junction organization; regulation of blood vessel remodeling; negative regulation of protein localization to plasma membrane; negative regulation of cell differentiation; positive regulation of epithelial to mesenchymal transition; positive regulation of fibroblast migration; positive regulation of protein localization to nucleus; negative regulation of extracellular matrix disassembly; SMAD protein signal transduction; salivary gland morphogenesis; negative regulation of blood vessel endothelial cell migration; positive regulation of interleukin-17 production; ossification involved in bone remodeling; positive regulation of pathway-restricted SMAD protein phosphorylation; regulation of SMAD protein signal transduction; negative regulation of production of miRNAs involved in gene silencing by miRNA; aortic valve morphogenesis; positive regulation of SMAD protein signal transduction; regulation of transforming growth factor beta receptor signaling pathway; SMAD protein complex assembly; negative regulation of macrophage cytokine production; common-partner SMAD protein phosphorylation; extracellular matrix assembly; extrinsic apoptotic signaling pathway; membrane protein intracellular domain proteolysis; negative regulation of cell-cell adhesion; negative regulation of hyaluronan biosynthetic process; negative regulation of skeletal muscle tissue development; pathway-restricted SMAD protein phosphorylation; positive regulation of isotype switching to IgA isotypes; positive regulation of microglia differentiation; positive regulation of NAD+ ADP-ribosyltransferase activity; positive regulation of transcription regulatory region DNA binding; receptor catabolic process; positive regulation of extracellular matrix assembly; regulation of striated muscle tissue development; negative regulation of pri-miRNA transcription by RNA polymerase II; heart valve morphogenesis; positive regulation of cardiac muscle cell differentiation; positive regulation of production of miRNAs involved in gene silencing by miRNA; regulation of protein import into nucleus; connective tissue replacement involved in inflammatory response wound healing; embryonic liver development; lymph node development; negative regulation of biomineral tissue development; negative regulation of cytolysis; negative regulation of gene silencing by miRNA; regulation of DNA binding; transforming growth factor beta receptor signaling pathway involved in heart development
Cellular component: cytoplasm; plasma membrane; nucleus; extracellular space; cell surface; extracellular region; platelet alpha granule lumen; extracellular matrix; Golgi lumen; blood microparticle; collagen-containing extracellular matrix
Molecular function: identical protein binding; growth factor activity; enzyme binding; antigen binding; cytokine activity; type I transforming growth factor beta receptor binding; type II transforming growth factor beta receptor binding; type III transforming growth factor beta receptor binding

References
PMID 14702039, PMID 15489334, PMID 16335952, PMID 16263699, PMID 12202987, PMID 16754747, PMID 17827158, PMID 3470709, PMID 3861940, PMID 8471846, PMID 2982829, PMID 3162913, PMID 9150447, PMID 9895299, PMID 11746498, PMID 8424942, PMID 8424943, PMID 8679613, PMID 9783545, PMID 10973241, PMID 11062463, PMID 12493741, PMID 12843182, PMID 21269460, PMID 25944712, PMID 27339457, PMID 25310401, PMID 19651619, PMID 20599762, PMID 19750484, PMID 22278742, PMID 2022183, PMID 8617200, PMID 7737999, PMID 2493139, PMID 8939931, PMID 25893292, PMID 27252363, PMID 29909984, PMID 30696809, PMID 20207738, PMID 25209176, PMID 28117447, PMID 29109152, PMID 15103729